Schematic diagrams of the distinct regulation of Ca2+ homeostasis between GV and MII oocytes
Constitutive IP3R1-mediated Ca2+ release reduces Ca2+ store content and stimulates mitochondrial metabolism in mouse GV oocytes. Takuya Wakai, et al. J Cell Sci. 2019 Feb 1;132(3):jcs225441. PMC6382016, F6

Schematic diagrams of the distinct regulation of Ca2+ homeostasis between GV and MII oocytes. In GV oocytes (left), Ca2+ influx stimulates Ca2+ oscillations by stimulating IP3R1 and triggering CICR and/or activating PLC family proteins, leading to IP3synthesis. Note that a variety of Ca2+ channels in the plasma membrane including Cav3.2 T-type, TRP and/or ORAI1 channels are proposed to mediate the majority of this influx, although the plasma membrane channels that mediate Ca2+ influx during maturation and fertilization remain to be fully identified. The persistently low [Ca2+]ER levels and spontaneous Ca2+ oscillations in GV oocytes serve as the natural trigger for Ca2+ influx through a store-operated Ca2+ influx pathway that is normally associated with expression of STIM1 and ORAI1, which is required to sustain the oscillations. Spontaneous Ca2+ oscillations are propagated into the neighboring mitochondria, activating mitochondrial metabolism and increasing the production of ATP. During oocyte maturation, around the GVBD stage, the putative active channel(s) are internalized, which causes downregulation of Ca2+ influx and termination of spontaneous Ca2+ oscillations, thereby allowing the increase in [Ca2+]ER content during maturation. A high [Ca2+]ER level in unfertilized (arrested) MII oocytes (middle) is important for robust and long-lasting Ca2+ oscillations responsible for the completion of all events of egg activation. After fertilization, the sperm-derived PLCζ (PLCZ1) triggers Ca2+ oscillations in MII oocytes (right). Mitochondria take up part of IP3R1-mediated Ca2+ release, which is required to maintain [Ca2+]ER levels and long-lasting Ca2+ oscillations to maintain ATP output that is necessary to support SERCA activity that in turn replenishes [Ca2+]ER and sustains the oscillations.
